Pathway figure: Inhalable hybrid nanovaccines (NVRBD-MLipo) with virus-biomimetic structure against SARS-CoV-2 infection
Paper: PMC10898168
Text mining of the figure suggests these Homo sapiens genes: CD80, TLR4, TNF, CD86
